Connectivity model of spinal circuitry
Closed-loop coupling of both physiological spindle model and spinal pathways for sensorimotor control of human center-out reaching. Pablo Filipe Santana Chacon, et al. Front Comput Neurosci. 2025;19(NA). PMC12417497, F3

Connectivity model of spinal circuitry. Fusimotor activation aligned to four classical interneuronal pathways—stretch reflex, inhibitory Ia, inhibitory Renshaw and propriospinal—are represented by the perspective of a single muscle. Neuronal connections from self (HOM), antagonist (ANT), synergist (SYN) and partial synergist (SYNp) muscles are displayed. γd, γs, α, Ia, R, and PN correspond to dynamic gamma, static gamma and alpha motoneurons, together with Ia, Renshaw and propriospinal interneurons, respectively
